Organism: Homo sapiens

Receptors in cell-cell communication lists:
- NR1I2 (Nuclear receptor subfamily 1 group I member 2): listed by OmniPath ligrecextra

Ligand: CYP11A1+FDX1+FDX2+FDXR